Curated chemical-gene interactions, Comparative Toxicogenomics Database
Organism: Capra hircus

Effects on cell and tissue processes:
- [the compound results in decreased negative regulation of catalytic activity] which results in decreased carbonate dehydratase activity, in Liver, Cell-Free System (PMID 29131471)
- the compound results in decreased negative regulation of catalytic activity, in Liver, Cell-Free System (PMID 29131471)

Compound: eprinomectin (MeSH C101434)
